Relations of Homo sapiens FEM1B in Comparative Toxicogenomics Database, through Pathway Commons

FEM1B is affected by 17beta-estradiol [PMID 22574217]; 2,2',4,4'-Tetrabromodiphenyl ether [PMID 19095052]; Resveratrol [PMID 23557933]; aflatoxin B1 [PMID 27153756]; benzo[a]pyrene [PMID 27901495]; cadmium atom [PMID 24376830]; cadmium sulfate [PMID 21783983]; cobalt dichloride [PMID 19376846, 24386269]; cyclosporin A [PMID 20106945, 25562108]; doxorubicin [PMID 29803840]; formaldehyde [PMID 20655997]; lead(0) [PMID 28903495]; methylmercury chloride [PMID 28001369]; nickel dichloride [PMID 17312168]; phenobarbital [PMID 19159669]; sunitinib [PMID 31533062]; urethane [PMID 28818685]; valproic acid [PMID 29154799]; zoledronic acid [PMID 20977926].